Automatic matches of the figure's words to Homo sapiens gene names (unchecked): LATS2, DYRK1A, E2F4

Caption: Crosstalk between the Hippo pathway and Multi-vulval class B (MuvB) complexes. a) When Hippo signaling is ON, the upstream Hippo kinases are active and phosphorylate the downstream effector Yes-associated protein 1 (YAP1), leading to its cytoplasmic retention and degradation. One of the Hippo kinases, large tumor suppressor kinase 2 (LATS2), stimulates the ability of the dual specificity tyrosine phosphorylation regulated kinase 1A (DYRK1A) to phosphorylate the MuvB core, resulting in the assembly of the repressor dimerization partner, RB-like, E2F and multi-vulval class B (DREAM) complex and in the repression of G1/S and G2/M genes. b) When Hippo signaling is OFF, DREAM cannot be assembled, YAP1 is active and translocates into the nucleus. There it binds to enhancers and stimulates the binding of the transcription factor MYB proto-oncogene like 2 (B-MYB) to MuvB-bound promoters through chromatin-looping, thereby leading to an increased G2/M gene expression and proliferation.
Paper: One way to rule them all: G2/M gene regulation by oncogenic YAP1 and B-MYB. Grit Weinstock, et al. Mol Cell Oncol. 2019;6(6):e1648026. PMC6816428, F1
Pathway figure: Crosstalk between the Hippo pathway and Multi-vulval class B (MuvB) complexes
